Reactions and enzymes of one metabolic pathway
1. S-adenosyl-L-methionine + macrocin = S-adenosyl-L-homocysteine + tylosin
   enzyme: macrocin O-methyltransferase (EC 2.1.1.101)
   note: macrocin-O-methyltransferase,TylF; natural substrates
   ids: KEGG R02858; MetaCyc MACROCIN-O-METHYLTRANSFERASE-RXN; BRENDA BR43860
2. S-adenosyl-L-methionine + demethylmacrocin = S-adenosyl-L-homocysteine + macrocin
   enzyme: demethylmacrocin O-methyltransferase (EC 2.1.1.102)
   note: demethylmacrocin-O-methyltransferase,TylE; natural substrates
   ids: KEGG R02859; MetaCyc DEMETHYLMACROCIN-O-METHYLTRANSFERASE-RXN; BRENDA BR43861
3. S-adenosyl-L-methionine + L-olivosyl-oleandolide = S-adenosyl-L-homocysteine + L-oleandrosyl-oleandolide
   enzyme: L-olivosyl-oleandolide 3-O-methyltransferase (EC 2.1.1.239)
   note: natural substrates
   ids: KEGG R06456; MetaCyc RXN-12802; BRENDA BR49875
4. S-adenosyl-L-methionine + erythromycin C = S-adenosyl-L-homocysteine + erythromycin A
   enzyme: erythromycin 3''-O-methyltransferase (EC 2.1.1.254)
   note: EryG: O-methyltransferase; natural substrates
   ids: KEGG R05520; MetaCyc RXN-12923; BRENDA BR49887
5. S-adenosyl-L-methionine + erythromycin D = S-adenosyl-L-homocysteine + erythromycin B
   enzyme: erythromycin 3''-O-methyltransferase (EC 2.1.1.254)
   note: EryG: O-methyl transferase; natural substrates
   ids: KEGG R05532; MetaCyc RXN-12924; BRENDA BR50050
6. Avermectin B2a aglycone + S-Adenosyl-L-methionine <=> Avermectin A2a aglycone + S-Adenosyl-L-homocysteine
   enzyme:  (EC 2.1.1)
   note: C5-O-methyltransferase,AveD; natural substrates
   ids: KEGG R06476
7. Avermectin B1a aglycone + S-Adenosyl-L-methionine <=> Avermectin A1a aglycone + S-Adenosyl-L-homocysteine
   enzyme:  (EC 2.1.1)
   note: C5-O-methyltransferase,AveD; natural substrates
   ids: KEGG R06477
8. Avermectin B2b aglycone + S-Adenosyl-L-methionine <=> Avermectin A2b aglycone + S-Adenosyl-L-homocysteine
   enzyme:  (EC 2.1.1)
   note: C5-O-methyltransferase,AveD; natural substrates
   ids: KEGG R06478
9. Avermectin B1b aglycone + S-Adenosyl-L-methionine <=> Avermectin A1b aglycone + S-Adenosyl-L-homocysteine
   enzyme:  (EC 2.1.1)
   note: C5-O-methyltransferase,AveD; natural substrates
   ids: KEGG R06479
10. propanoyl-CoA + 6 (2S)-methylmalonyl-CoA + 6 NADPH + 6 H+ = 6-deoxyerythronolide B + 7 CoA + 6 CO2 + H2O + 6 NADP+
   enzyme: 6-deoxyerythronolide-B synthase (EC 2.3.1.94)
   note: EryA MegA   multi-step reaction; natural substrates, multi-step reaction
   ids: KEGG R00918; MetaCyc ERYTHRONOLIDE-SYNTHASE-RXN; BRENDA BR44097
11. malonyl-CoA + 5 (2S)-methylmalonyl-CoA + 5 NADPH + 5 H+ = 10-deoxymethynolide + 6 CoA + 6 CO2 + 5 NADP+ + 2 H2O
   enzyme: 10-deoxymethynolide synthase (EC 2.3.1.239)
   note: type I polyketide synthase,PikA1-3; natural substrates
   ids: KEGG R06458; MetaCyc RXN-15103; BRENDA BR51189
12. malonyl-CoA + 6 (2S)-methylmalonyl-CoA + 5 NADPH + 5 H+ = narbonolide + 7 CoA + 7 CO2 + 5 NADP+ + 2 H2O
   enzyme: narbonolide synthase (EC 2.3.1.240)
   note: type I polyketide synthase, PikA1-4; natural substrates
   ids: KEGG R06459; MetaCyc RXN-15105; BRENDA BR51190
13. dTDP-3-dimethylamino-3,4,6-trideoxy-alpha-D-glucopyranose + 10-deoxymethynolide = dTDP + 10-deoxymethymycin
   enzyme: 10-deoxymethynolide desosaminyltransferase (EC 2.4.1.277)
   note: glycosyl transferase,DesVII; natural substrates
   ids: KEGG R06460; MetaCyc RXN-12807; BRENDA BR49892
14. dTDP-D-desosamine + 3-alpha-L-mycarosylerythronolide B = dTDP + erythromycin D
   enzyme: 3-alpha-mycarosylerythronolide B desosaminyl transferase (EC 2.4.1.278)
   note: desosaminyltransferase, EryCIII+EryCII, MegCIII+MegCII; natural substrates
   ids: KEGG R05531; MetaCyc RXN-12808; BRENDA BR49893
15. L-Oleandrosyl-oleandolide + dTDP-D-desosamine <=> Oleandomycin + dTDP
   enzyme:  (EC 2.4.1); no enzyme assigned
   note: desosaminyltransferase,OleGI; natural substrates
   ids: KEGG R06457; MetaCyc RXN-12803
16. dTDP-beta-L-mycarose + erythronolide B = dTDP + 3-alpha-L-mycarosylerythronolide B
   enzyme: erythronolide mycarosyltransferase (EC 2.4.1.328)
   note: natural substrates
   ids: KEGG R05530; MetaCyc RXN-12933; BRENDA BR50870
17. dTDP-beta-L-mycarose + demethyllactenocin = dTDP + demethylmacrocin
   enzyme: demethyllactenocin mycarosyltransferase (EC 2.4.1.318)
   note: natural substrates
   ids: KEGG R06452; MetaCyc RXN-15058; BRENDA BR50951
18. narbomycin + 2 reduced ferredoxin [iron-sulfur] cluster + 2 H+ + O2 = pikromycin + 2 oxidized ferredoxin [iron-sulfur] cluster + H2O
   enzyme: pikromycin synthase (EC 1.14.15.33)
   note: CYP107L1; natural substrates, generic, protein
   ids: KEGG R06464; MetaCyc RXN-15099; BRENDA BR50917
19. 10-deoxymethymycin + 2 reduced ferredoxin [iron-sulfur] cluster + 2 H+ + O2 = methymycin + 2 oxidized ferredoxin [iron-sulfur] cluster + H2O
   enzyme: pikromycin synthase (EC 1.14.15.33)
   note: CYP107L1; natural substrates, generic, protein
   ids: KEGG R06463; MetaCyc RXN-15100; BRENDA BR50920
20. 10-deoxymethymycin + 2 reduced ferredoxin [iron-sulfur] cluster + 2 H+ + O2 = neomethymycin + 2 oxidized ferredoxin [iron-sulfur] cluster + H2O
   enzyme: pikromycin synthase (EC 1.14.15.33)
   note: CYP107L1; natural substrates, generic, protein
   ids: KEGG R06462; MetaCyc RXN-15101; BRENDA BR50921
21. 6-deoxyerythronolide B + 2 reduced ferredoxin [iron-sulfur] cluster + 2 H+ + O2 = erythronolide B + 2 oxidized ferredoxin [iron-sulfur] cluster + H2O
   enzyme: 6-deoxyerythronolide B hydroxylase (EC 1.14.15.35)
   note: natural substrates, generic, protein
   ids: KEGG R05270; MetaCyc RXN-12918; BRENDA BR50927
22. tylactone + dTDP-alpha-D-mycaminose = dTDP + 5-O-beta-D-mycaminosyltylactone
   enzyme: tylactone mycaminosyltransferase (EC 2.4.1.316)
   note: natural substrates
   ids: KEGG R06450; MetaCyc RXN-15063; BRENDA BR50949
23. 5-O-beta-D-mycaminosyltylonolide + dTDP-6-deoxy-alpha-D-allose = dTDP + demethyllactenocin
   enzyme: O-mycaminosyltylonolide 6-deoxyallosyltransferase (EC 2.4.1.317)
   note: natural substrates
   ids: KEGG R06451; MetaCyc RXN-15059; BRENDA BR50950
24. 5 Methylmalonyl-CoA + 2 Malonyl-CoA + (2S)-Ethylmalonyl-CoA + 7 NADPH + 7 H+ <=> 8 CoA + Tylactone + 8 CO2 + 3 H2O + 7 NADP+
   enzyme:  (EC 2.3.1); no enzyme assigned
   note: tylactone synthase,TylG1-5; natural substrates
   ids: KEGG R06448; MetaCyc RXN-15064
25. Malonyl-CoA + 6 Methylmalonyl-CoA + 6 NADPH + 6 H+ <=> 8,8a-Deoxyoleandolide + 7 CoA + 7 CO2 + H2O + 6 NADP+
   enzyme: no enzyme assigned
   note: 8,8a-deoxyoleandolide synthase,OleA1-3; natural substrates
   ids: KEGG R06453
26. 2-Methylbutanoyl-CoA + 5 Methylmalonyl-CoA + 7 Malonyl-CoA + 9 NADPH + 9 H+ <=> 6,8a-Seco-6,8a-deoxy-5-oxoavermectin ''2a'' aglycone + 12 CO2 + 13 CoA + 5 H2O + 9 NADP+
   enzyme: no enzyme assigned
   note: type I polyketide synthase, AveA1-4; natural substrates
   ids: KEGG R06480
27. 2-Methylbutanoyl-CoA + 5 Methylmalonyl-CoA + 7 Malonyl-CoA + 9 NADPH + 9 H+ <=> 6,8a-Seco-6,8a-deoxy-5-oxoavermectin ''1a'' aglycone + 12 CO2 + 13 CoA + 6 H2O + 9 NADP+
   enzyme: no enzyme assigned
   note: type I polyketide synthase, AveA1-4; natural substrates
   ids: KEGG R06481
28. 2-Methylpropanoyl-CoA + 5 Methylmalonyl-CoA + 7 Malonyl-CoA + 9 NADPH + 9 H+ <=> 6,8a-Seco-6,8a-deoxy-5-oxoavermectin ''2b'' aglycone + 12 CO2 + 13 CoA + 5 H2O + 9 NADP+
   enzyme: no enzyme assigned
   note: type I polyketide synthase, AveA1-4; natural substrates
   ids: KEGG R06482
29. 2-Methylpropanoyl-CoA + 5 Methylmalonyl-CoA + 7 Malonyl-CoA + 9 NADPH + 9 H+ <=> 6,8a-Seco-6,8a-deoxy-5-oxoavermectin ''1b'' aglycone + 12 CO2 + 13 CoA + 6 H2O + 9 NADP+
   enzyme: no enzyme assigned
   note: type I polyketide synthase, AveA1-4; natural substrates
   ids: KEGG R06483
30. TDP-3-dimethylamino-4,6-dideoxy-alpha-D-glucopyranose + narbonolide = dTDP + narbomycin
   enzyme: 10-deoxymethynolide desosaminyltransferase (EC 2.4.1.277)
   note: glycosyl transferase,DesVII; natural substrates
   ids: KEGG R06461; MetaCyc RXN-15102; BRENDA BS415775
31. Oleandolide + dTDP-L-olivose <=> L-Olivosyl-oleandolide + dTDP
   enzyme: no enzyme assigned;  (EC 2.4.1)
   note: glycosyltransferase,OleGII; natural substrates
   ids: KEGG R06455; MetaCyc RXN-12804
32. Erythromycin C + dTDP-L-megosamine <=> Megalomicin A + dTDP
   enzyme: no enzyme assigned;  (EC 2.4.1)
   note: TDP-megosamine glycosyltransferase,MegD1; natural substrates
   ids: KEGG R06506; MetaCyc RXN-13661
33. Erythromycin + Oxygen <=> Erythromycin E + H2O
   enzyme: no enzyme assigned
   note: natural substrates
   ids: KEGG R05519
34. 5-O-beta-D-Mycaminosyltylactone + 2 NADPH + 2 Oxygen + 2 H+ <=> 20-Oxo-5-O-beta-mycaminosyltylactone + 2 NADP+ + 3 H2O
   enzyme: no enzyme assigned
   note: cytochrome P450,TylI   multi-step reaction; natural substrates, multi-step reaction
   ids: KEGG R06449
35. 8,8a-Deoxyoleandolide + 2 NADPH + 2 H+ + 2 Oxygen <=> Oleandolide + 2 NADP+ + 3 H2O
   enzyme: no enzyme assigned
   note: cytochrome P450 monooxygenase,OleP; natural substrates
   ids: KEGG R06454
36. 6,8a-Seco-6,8a-deoxy-5-oxoavermectin ''2a'' aglycone + NADPH + Oxygen <=> 5-Oxoavermectin ''2a'' aglycone + NADP+ + H2O
   enzyme:  (EC 1.14)
   note: cytochrome P450 hydroxylase,AveE; natural substrates
   ids: KEGG R06465
37. 6,8a-Seco-6,8a-deoxy-5-oxoavermectin ''1a'' aglycone + NADPH + Oxygen <=> 5-Oxoavermectin ''1a'' aglycone + NADP+ + H2O
   enzyme:  (EC 1.14)
   note: cytochrome P450 hydroxylase,AveE; natural substrates
   ids: KEGG R06467
38. 6,8a-Seco-6,8a-deoxy-5-oxoavermectin ''2b'' aglycone + NADPH + Oxygen <=> 5-Oxoavermectin ''2b'' aglycone + NADP+ + H2O
   enzyme:  (EC 1.14)
   note: cytochrome P450 hydroxylase,AveE; natural substrates
   ids: KEGG R06468
39. 6,8a-Seco-6,8a-deoxy-5-oxoavermectin ''1b'' aglycone + NADPH + Oxygen <=> 5-Oxoavermectin ''1b'' aglycone + NADP+ + H2O
   enzyme:  (EC 1.14)
   note: cytochrome P450 hydroxylase,AveE; natural substrates
   ids: KEGG R06470
40. Avermectin B2a aglycone + dTDP-L-oleandrose <=> Avermectin B2a monosaccharide + dTDP
   enzyme:  (EC 2.4.1)
   note: glycosyl transferase,AveB1; natural substrates
   ids: KEGG R06484
41. Avermectin B2a monosaccharide + dTDP-L-oleandrose <=> Avermectin B2a + dTDP
   enzyme:  (EC 2.4.1)
   note: glycosyl transferase,AveB1; natural substrates
   ids: KEGG R06485
42. Avermectin A2a aglycone + dTDP-L-oleandrose <=> Avermectin A2a monosaccharide + dTDP
   enzyme:  (EC 2.4.1)
   note: glycosyl transferase,AveB1; natural substrates
   ids: KEGG R06486
43. Avermectin A2a monosaccharide + dTDP-L-oleandrose <=> Avermectin A2a + dTDP
   enzyme:  (EC 2.4.1)
   note: glycosyl transferase,AveB1; natural substrates
   ids: KEGG R06487
44. Avermectin B1a aglycone + dTDP-L-oleandrose <=> Avermectin B1a monosaccharide + dTDP
   enzyme:  (EC 2.4.1)
   note: glycosyl transferase,AveB1; natural substrates
   ids: KEGG R06488
45. Avermectin B1a monosaccharide + dTDP-L-oleandrose <=> Avermectin B1a + dTDP
   enzyme:  (EC 2.4.1)
   note: glycosyl transferase,AveB1; natural substrates
   ids: KEGG R06489
46. Avermectin A1a aglycone + dTDP-L-oleandrose <=> Avermectin A1a monosaccharide + dTDP
   enzyme:  (EC 2.4.1)
   note: glycosyl transferase,AveB1; natural substrates
   ids: KEGG R06490
47. Avermectin A1a monosaccharide + dTDP-L-oleandrose <=> Avermectin A1a + dTDP
   enzyme:  (EC 2.4.1)
   note: glycosyl transferase,AveB1; natural substrates
   ids: KEGG R06491
48. Avermectin B2b aglycone + dTDP-L-oleandrose <=> Avermectin B2b monosaccharide + dTDP
   enzyme:  (EC 2.4.1)
   note: glycosyl transferase,AveB1; natural substrates
   ids: KEGG R06492
49. Avermectin B2b monosaccharide + dTDP-L-oleandrose <=> Avermectin B2b + dTDP
   enzyme:  (EC 2.4.1)
   note: glycosyl transferase,AveB1; natural substrates
   ids: KEGG R06493
50. Avermectin A2b aglycone + dTDP-L-oleandrose <=> Avermectin A2b monosaccharide + dTDP
   enzyme:  (EC 2.4.1)
   note: glycosyl transferase,AveB1; natural substrates
   ids: KEGG R06494
51. Avermectin A2b monosaccharide + dTDP-L-oleandrose <=> Avermectin A2b + dTDP
   enzyme:  (EC 2.4.1)
   note: glycosyl transferase,AveB1; natural substrates
   ids: KEGG R06495
52. Avermectin B1b aglycone + dTDP-L-oleandrose <=> Avermectin B1b monosaccharide + dTDP
   enzyme:  (EC 2.4.1)
   note: glycosyl transferase,AveB1; natural substrates
   ids: KEGG R06496
53. Avermectin B1b monosaccharide + dTDP-L-oleandrose <=> Avermectin B1b + dTDP
   enzyme:  (EC 2.4.1)
   note: glycosyl transferase,AveB1; natural substrates
   ids: KEGG R06497
54. Avermectin A1b aglycone + dTDP-L-oleandrose <=> Avermectin A1b monosaccharide + dTDP
   enzyme:  (EC 2.4.1)
   note: glycosyl transferase,AveB1; natural substrates
   ids: KEGG R06498
55. Avermectin A1b monosaccharide + dTDP-L-oleandrose <=> Avermectin A1b + dTDP
   enzyme:  (EC 2.4.1)
   note: glycosyl transferase,AveB1; natural substrates
   ids: KEGG R06499
56. erythromycin B + NADPH + H+ + O2 = erythromycin A + NADP+ + H2O
   enzyme: erythromycin 12-hydroxylase (EC 1.14.13.154)
   note: The enzyme hydroxylates the C12 position of the macrolactone ring of erythromycin, converting |FRAME: CPD-13806| and |FRAME: CPD-13805| to |FRAME: CPD-13951| and |FRAME: CPD-13804|, respectively |CITS: [8416893]|.; natural substrates
   ids: KEGG R05521; MetaCyc RXN-12926; BRENDA BS416979
57. erythromycin D + NADPH + H+ + O2 = erythromycin C + NADP+ + H2O
   enzyme: erythromycin 12-hydroxylase (EC 1.14.13.154)
   note: natural substrates
   ids: KEGG R05522; MetaCyc RXN-12925; BRENDA BR49864
58. Megalomicin A <=> Megalomicin B
   enzyme: no enzyme assigned
   note: mycarose O-acyltransferase,MegY; natural substrates
   ids: KEGG R06503
59. Megalomicin A <=> Megalomicin C1
   enzyme: no enzyme assigned
   note: mycarose O-acyltransferase,MegY; natural substrates
   ids: KEGG R06504
60. Megalomicin A <=> Megalomicin C2
   enzyme: no enzyme assigned
   note: mycarose O-acyltransferase,MegY; natural substrates
   ids: KEGG R06505
61. 5-Oxoavermectin ''2a'' aglycone + NADPH + H+ <=> Avermectin B2a aglycone + NADP+
   enzyme: no enzyme assigned
   note: C-5 ketoreductase,AveF; natural substrates
   ids: KEGG R06472
62. 5-Oxoavermectin ''1a'' aglycone + NADPH + H+ <=> Avermectin B1a aglycone + NADP+
   enzyme: no enzyme assigned
   note: C-5 ketoreductase,AveF; natural substrates
   ids: KEGG R06473
63. 5-Oxoavermectin ''2b'' aglycone + NADPH + H+ <=> Avermectin B2b aglycone + NADP+
   enzyme: no enzyme assigned
   note: C-5 ketoreductase,AveF; natural substrates
   ids: KEGG R06474
64. 5-Oxoavermectin ''1b'' aglycone + NADPH + H+ <=> Avermectin B1b aglycone + NADP+
   enzyme: no enzyme assigned
   note: C-5 ketoreductase,AveF; natural substrates
   ids: KEGG R06475
Gene names in square brackets are Swiss-Prot proteins with that EC number.

Pathway: Biosynthesis of 12-, 14- and 16-membered macrolides (KEGG pathway; reactions matched in BKMS-react)